# Protocadherin-23 (gene DCHS2, UniProt Q6V1P9, HMDBP07877, locus 4q31.3); also called Cadherin-27, Cadherin-like protein CDHJ, Cadherin-like protein VR8, Protein dachsous homolog 2, Protocadherin PCDHJ

Organism: Homo sapiens
Location: Membrane; Single-pass membrane protein (Potential)
General function: Involved in calcium ion binding
Specific function: Calcium-dependent cell-adhesion protein
Domains: Cadherin (PF00028), Transposase_Tc5 (PF03221)

## Associated metabolites
Calcium

## Gene Ontology
Component: cell part; membrane; plasma membrane
Function: ion binding; cation binding; metal ion binding; binding; calcium ion binding
Process: cellular process; cell adhesion; cell-cell adhesion; homophilic cell adhesion

## References
PMID 14702039, PMID 15815621, PMID 15003449